Selenocysteinyl-tRNA(Sec) biosynthesis in Rhodopseudomonas palustris (strain BisB5)

Class: Aminoacyl-tRNA biosynthesis

Sub-pathway: L-seryl-tRNA(Sec) from L-serine and tRNA(Sec)
Step 1 of 1: Serine--tRNA ligase, gene serS (RPD_2787), UniProt Q136H4, EC 6.1.1.11
  tRNA(Ser) + L-serine + ATP = L-seryl-tRNA(Ser) + AMP + diphosphate + H(+) [RHEA:12292]
  tRNA(Sec) + L-serine + ATP = L-seryl-tRNA(Sec) + AMP + diphosphate + H(+) [RHEA:42580]
  Location: Cytoplasm
  Evidence for the pathway: by sequence model
